Organism: Pseudomonas paraeruginosa PA7
EC: 2.1.2.9

Reactions catalysed:
Tetrahydrofolic acid + N-formylmethionyl-tRNA(fMet) => L-Methionyl-tRNA(Met) + 10-Formyltetrahydrofolate

Function:
Modifies the free amino group of the aminoacyl moiety of methionyl-tRNA(fMet). The formyl group appears to play a dual role in the initiator identity of N-formylmethionyl-tRNA by: (I) promoting its recognition by IF2 and (II) impairing its binding to EFTu-GTP.

Enzyme or complex: 10-formyltetrahydrofolate:L-methionyl-tRNA(fMet) N-formyltransferase  (Methionyl-tRNA formyltransferase, fmt, UniProt A6UX80)